Text mining of the figure suggests these Homo sapiens genes: AIDA, LTA, TLR4, CD14, MYD88, TLR6, TLR2, TLR1

Caption: Recognition and interaction of F18+ E. coli and Gram-positive bacteria with epithelial cells through PRRs. The F18 fimbriae, unique to F18+ E. coli, bind to the F18 receptor via the FedF protein. Additionally, the diffusely adhering adhesin binds to an integral N-glycosylated membrane protein. These adhesins enhance bacterial adhesion and promote colonization. LPS, a component of the F18+ E. coli outer membrane, is recognized by PRRs. Initially, LPS binds to LPS-binding protein and is then transferred to CD14, which delivers it to the TLR4/MD2 complex. This interaction activates the MyD88-dependent pathway, leading to the release of NF-κB. Activated NF-κB promotes the secretion of pro-inflammatory cytokines and increases intestinal permeability, leading to diarrhea in pigs and enhanced epithelial cell proliferation. In contrast, peptidoglycan from Gram-positive bacteria is recognized by TLR2. Teichoic acid and LTA, unique to Gram-positive bacteria, are also recognized by TLR2. These recognitions activate the MyD88-dependent pathway and stimulate the ERK pathway, resulting in the secretion of anti-inflammatory cytokines and reduced inflammation. Created in BioRender. Son, J. (2025) https://BioRender.com/950e0xm. E. coli: Escherichia coli; PRRs: pattern recognition receptors; LPS: lipopolysaccharide; CD14: cluster of differentiation 14; TLR4: Toll-like receptor 4; MD2: myeloid differentiation factor 2; MyD88: myeloid differentiation primary response 88; NF-κB: nuclear factor kappa B; TLR2: Toll-like receptor 2; LTA: lipoteichoic acid; ERK: extracellular signal-regulated kinase
Paper: Post-weaning diarrhea caused by F18+
Escherichia coli and its impact on mucosa-associated microbiota and immune responses in the jejunum of nursery pigs. Jeonghyeon Son, et al. Microbiome Res Rep. 2025;4(3). PMC12540055, F1
Pathway figure: Recognition and interaction of F18+ E
